Pathway: L-valine biosynthesis
Organism: Listeria welshimeri serovar 6b (strain ATCC 35897 / DSM 20650 / CCUG 15529 / CIP 8149 / NCTC 11857 / SLCC 5334 / V8)

Class: Amino-acid biosynthesis

Sub-pathway: L-valine from pyruvate
Step 2 of 4: Ketol-acid reductoisomerase (NADP(+)), gene ilvC (lwe2005), UniProt A0AK91, EC 1.1.1.86
  (2R)-2,3-dihydroxy-3-methylbutanoate + NADP(+) = (2S)-2-acetolactate + NADPH + H(+) [RHEA:22068]
  (2R,3R)-2,3-dihydroxy-3-methylpentanoate + NADP(+) = (S)-2-ethyl-2-hydroxy-3-oxobutanoate + NADPH + H(+) [RHEA:13493]
  Cofactors: Mg(2+)
  Evidence for the pathway: by sequence model
Step 3 of 4: Dihydroxy-acid dehydratase, gene ilvD (lwe2002), UniProt A0AK88, EC 4.2.1.9
  (2R)-2,3-dihydroxy-3-methylbutanoate => 3-methyl-2-oxobutanoate + H2O [RHEA:24809]
  (2R,3R)-2,3-dihydroxy-3-methylpentanoate => (S)-3-methyl-2-oxopentanoate + H2O [RHEA:27694]
  Cofactors: [2Fe-2S] cluster, Mg(2+)
  Evidence for the pathway: by sequence model
